Organism: Salmonella schwarzengrund (strain CVM19633)

Member: Glycogen debranching enzyme, gene glgX (SeSA_A3727), UniProt B4TY88, EC 3.2.1.196
  Hydrolysis of (1->6)-alpha-D-glucosidic linkages to branches with degrees of polymerization of three or four glucose residues in limit dextrin.
  Function: Removes maltotriose and maltotetraose chains that are attached by 1,6-alpha-linkage to the limit dextrin main chain, generating a debranched limit dextrin.
  Evidence for the pathway: by sequence model

Pathway: glycogen degradation (glycan degradation) in Salmonella schwarzengrund (strain CVM19633).
